Regulon: LexA regulon
Organism: Oenococcus oeni PSU-1
Source: RegPrecise 3
Regulator type: Transcription factor
Regulation mode: repressor
Size: 9 genes in 6 operons
Method: comparative genomics reconstruction; positions are relative to the first gene's start codon
Biological process: SOS response
Effector: DNA damage
Regulator family: LexA
Regulator locus tag: OEOE_0970
Regulog: LexA - Lactobacillaceae

Regulated operons:
Operon LJ1544
  Site: TCGAACAAGCGTTCGT at -44 (score 4.8)
  LJ1544 (OEOE_1232): hypothetical protein
Operon lexA
  Site: ACGAACATGTGTTTGT at -76 (score 4.9)
  lexA (OEOE_0970): SOS-response regulator and protease LexA, LexA family (EC 3.4.21.88)
Operon dnaE
  Site: GCGAACATACTTTCGT at -45 (score 5)
  dnaE (OEOE_1000): DNA polymerase III alpha subunit (EC 2.7.7.7)
Operon recA
  Site: ACGAACAAATGTTCGT at -57 (score 5.2)
  recA (OEOE_1382): DNA recombinase A
Operon parE-parC
  Site: ACGAATGAATGTTCGC at -8 (score 4.8)
  parE (OEOE_1026): Topoisomerase IV subunit B (EC 5.99.1.-)
  parC (OEOE_1027): Topoisomerase IV subunit A (EC 5.99.1.-)
Operon uvrB-OEOE_0373-uvrA
  Site: GGGAACTAATGTTCGC at -50 (score 4.2)
  uvrB (OEOE_0372): Excinuclease ABC, subunit B
  OEOE_0373: Short-chain alcohol dehydrogenase
  uvrA (OEOE_0374): Excinuclease ABC, subunit A
